Text mining of the figure suggests these Homo sapiens genes: TLR4, FBXL2, NLRP3, BRCC3, TRAF2, SHARPIN

Caption: Modulation of the NLRP3 inflammasome by the ubiquitin system. The NLRP3 inflammasome relies on both priming and activating signals to be competent in processing pro-IL-1β and pro-IL-18 as well as inducing pyroptosis in macrophages. LPS priming upregulates the production of NLRP3, pro-IL-1β and FBXO3 through activation of the NF-κB pathway. FBXO3 functions to decrease FBXL2 protein levels, which targets NLRP3 for K48-linked ubiquitination and proteasomal degradation. BRCC3 enhances inflammasome activation by removing the K63-linked ubiquitin chains from NLRP3. A20 deubiquitinates and thereby limits the maturation of pro-IL-1β. In response to various agonists such as ATP and crystals, NLRP3, ASC and pro-caspase-1 assemble into a multisubunit inflammasome complex in the cytoplasm. LUBAC and cIAP1/2-TRAF2 assist in NLRP3 inflammasome activation through linear and K63-linked ubiquitination of ASC and pro-caspase-1, respectively. By contrast, the K63-linked ubiquitination of ASC directs the NLRP3 inflammasome for degradation in the autophagosome by binding to the autophagic adaptor p62, ultimately resulting in the termination of NLRP3 inflammasome activation. ASC, apoptosis-associated speck-like protein containing a CARD; CARD, caspase activation and recruitment domain; cIAP1/2, cellular inhibitor of apoptosis protein 1/2; IL, interleukin; LRR, leucine-rich repeat; LUBAC, linear Ub chain assembly complex; NBD, nucleotide-binding domain; NF-κB; nuclear factor-κB; TNF, tumor necrosis factor; TRAF, TNF receptor-associated factor 6.
Paper: The ubiquitin system: a critical regulator of innate immunity and pathogen–host interactions. Jie Li, et al. Cell Mol Immunol. 2016 Sep;13(5):560-576. PMC5037286, F2
Pathway figure: The NLRP3 inflammasome by the ubiquitin system
